# WDR41-(C9orf72-SMCR8)-(FIP200-ULK1-ATG13-ATG101) complex

Organism: Homo sapiens
Source: CORUM
Cell line: HEK293T cells
Purification: coimmunoprecipitation
Reference: PMID 27193190

The ALS (amyotrophic lateral sclerosis) and FTLD (frontotemporal lobar degeneration) associated protein C9orf72 interacts with SMCR8 and WDR41 to regulate the autophagy-lysosome pathway. WDR41 is tightly associated with the Golgi complex. WDR41 interacts with the C9orf72/SMCR8 dimer to form ternary complex, which then interacts with the FIP200/Ulk1/ATG13/ATG101 complex.

Subunits (7):
- WDR41 (WD repeat domain 41): WD repeat-containing protein 41
- ATG13 (autophagy related 13): Autophagy-related protein 13
- RB1CC1 (RB1 inducible coiled-coil 1): RB1-inducible coiled-coil protein 1
- SMCR8 (SMCR8-C9orf72 complex subunit): Guanine nucleotide exchange protein SMCR8
- ULK1 (unc-51 like autophagy activating kinase 1): Serine/threonine-protein kinase ULK1
- C9orf72 (C9orf72-SMCR8 complex subunit): Guanine nucleotide exchange factor C9orf72
- ATG101 (autophagy related 101): Autophagy-related protein 101

Functions: Golgi membrane; autophagy
Disease: Hexanucleotide repeat expansion in the C9orf72 gene has been shown to be the main cause of ALS (amyotrophic lateral sclerosis) / FTLD (frontotemporal lobar degeneration).
